Organism: Drosophila melanogaster

Receptors in cell-cell communication lists:
1. Pvr: listed by FlyPhoneDB, FlyPhoneDB2; PVR RTK signaling pathway; high rank; annotation

Ligand: Pvf2